A drug

## Properties
* Formula: C22H25NO6
* Exact mass: 399.1682
* Mol weight: 399.44
* Source: Colchicum autumnale

## Efficacy
* Gout suppressant, Leukocyte (neutrophil) migration inhibitor, Tubulin polymerization inhibitor

## Diseases
* Gout flares
* Familial mediterranean fever

## Pathways of the targets
* Phagocytosis (hsa04145)
* Gap junction (hsa04540)

## Metabolism
* Enzyme: CYP3A4
* Transporter: ABCB1

## Class
* Metabolizing enzyme substrate
* DG01633  CYP3A/CYP3A4 substrate
* DG02913  CYP3A4 substrate
* Transporter substrate
* DG01665  ABCB1 substrate

Name of this drug: Colchicine (JP19/USP)
KEGG drug D00570

## Products
* COLCHICINE (Actavis Pharma), COLCHICINE (American Health Packaging), COLCHICINE (Amneal Pharmaceuticals LLC), COLCHICINE (Aphena Pharma Solutions - Tennessee), COLCHICINE (Ascend Laboratories), COLCHICINE (AvPAK), COLCHICINE (Bryant Ranch Prepack), COLCHICINE (Bryant Ranch Prepack), COLCHICINE (Bryant Ranch Prepack), COLCHICINE (Bryant Ranch Prepack), COLCHICINE (Bryant Ranch Prepack), COLCHICINE (Bryant Ranch Prepack), COLCHICINE (Bryant Ranch Prepack), COLCHICINE (Camber Pharmaceuticals), COLCHICINE (Dr.Reddys Laboratories), COLCHICINE (Golden State Medical Supply), COLCHICINE (Granules Pharmaceuticals), COLCHICINE (Major Pharmaceuticals), COLCHICINE (Mylan Institutional), COLCHICINE (Mylan Pharmaceuticals), COLCHICINE (Northstar Rx LLC.), COLCHICINE (NuCare Pharmaceuticals), COLCHICINE (Par Pharmaceutical), COLCHICINE (Proficient Rx LP), COLCHICINE (RedPharm Drug), COLCHICINE (Zydus Pharmaceuticals (USA))

## Classification
* Anatomical Therapeutic Chemical (ATC) classification > M MUSCULO-SKELETAL SYSTEM > M04 ANTIGOUT PREPARATIONS > M04A ANTIGOUT PREPARATIONS > M04AC Preparations with no effect on uric acid metabolism > M04AC01 Colchicine
* USP drug classification > Antigout Agents > Colchicine
* Therapeutic category of drugs in Japan > 3  Agents affecting metabolism > 39  Other agents affecting metabolism > 394  Gout preparations > 3941  Colchicines
* Drug groups > Metabolizing enzyme substrate > DG01633  CYP3A/CYP3A4 substrate > DG02913  CYP3A4 substrate
* Drug groups > Transporter substrate > DG01665  ABCB1 substrate
* Target-based classification of drugs > Not elsewhere classified > Cellular process > Cytoskeleton > TUBB
* Drugs listed in the Japanese Pharmacopoeia > Chemicals
* Drug metabolizing enzymes and transporters [br08309.html] > Drug metabolizing enzymes
* Drug metabolizing enzymes and transporters [br08309.html] > Drug transporters

## Comment
* Same as: C07592
* Therapeutic category: 3941
* ATC code: M04AC01
* Product: D00570<JP/US>
* Product (mixture): D11574<US>

## Cross-references
* CAS: 64-86-8
* PubChem: 7847636
* ChEBI: 27882
* PDB-CCD: LOC[PDBj]
* LigandBox: D00570
* J-GLOBAL: J9.267C
